PRSS40A (Homo sapiens): relations recorded in Comparative Toxicogenomics Database

PRSS40A is affected by aflatoxin B1 [PMID 27153756]; valproic acid [PMID 29154799].